iRC1080: Cysteine metabolism
Organism: Chlamydomonas reinhardtii
12 reactions and 17 genes.

- L Cystine C6H12N2O4S2 + H2O → Ammonium + Pyruvate + Thiocysteine in the chloroplast. Cystathionine beta-lyase, cystine (EC 4.4.1.8, 4.4.1.1), encoded by CRv4_Au5_s16_g6444_t1.
- Hydrogen sulfide + H+ + Ammonium + Pyruvate → L-Cysteine + H2O in the chloroplast. Cystathionine beta-lyase (EC 4.4.1.28, 4.4.1.8, 4.4.1.1), encoded by CRv4_Au5_s16_g6444_t1.
- L-Cysteine + O2 → 3-Sulfino-L-alanine + H+ in the chloroplast. Cysteine dioxygenase (EC 1.13.11.20), encoded by CRv4_Au5_s3_g10432_t1 or CRv4_Au5_s3_g10641_t1.
- 3-Sulfino-L-alanine + 2-Oxoglutarate → 3-Sulfinopyruvate + L-Glutamate in the chloroplast. Aspartate aminotransferase, glutamate forming (EC 2.6.1.1), encoded by CRv4_Au5_s2_g8757_t1 or CRv4_Au5_s2_g9246_t1.
- L-Cysteate + 2-Oxoglutarate ⇌ 3-Sulfopyruvate + L-Glutamate in the chloroplast. Aspartate aminotransferase, cysteate forming (EC 2.6.1.1), encoded by CRv4_Au5_s2_g8757_t1 or CRv4_Au5_s2_g9246_t1.
- L-Glutamate + Mercaptopyruvate → 2-Oxoglutarate + L-Cysteine in the chloroplast. Aspartate aminotransferase, cysteine forming, mitochondria (EC 2.6.1.3, 2.6.1.1), encoded by CRv4_Au5_s2_g8757_t1 or CRv4_Au5_s2_g9246_t1 or CRv4_Au5_s6_g12556_t1.
- O-Acetyl-L-serine + Hydrogen sulfide → Acetate + L-Cysteine in the chloroplast. Cysteine synthase (EC 2.5.1.47, 2.5.1.65), encoded by CRv4_Au5_s16_g6345_t1 or CRv4_Au5_s16_g6764_t2 or CRv4_Au5_s3_g10608_t1 or CRv4_Au5_s8_g14815_t1.
- O-Acetyl-L-serine + Reduced thioredoxin + Thiosulfate → Acetate + L-Cysteine + H+ + Sulfite + Oxidized thioredoxin in the chloroplast. Cysteine synthase, thioredoxin (EC 4.2.99.8, 2.5.1.49, 2.5.1.47), encoded by (CRv4_Au5_s23_g9860_t1 and CRv4_Au5_s8_g14815_t1) or (CRv4_Au5_s23_g9860_t1 and CRv4_Au5_s16_g6345_t1) or (CRv4_Au5_s23_g9860_t1 and CRv4_Au5_s3_g10608_t1) or (CRv4_Au5_s23_g9860_t1 and CRv4_Au5_s16_g6764_t2) or (CRv4_Au5_s5_g12205_t1 and CRv4_Au5_s8_g14815_t1) or (CRv4_Au5_s5_g12205_t1 and CRv4_Au5_s16_g6345_t1) or (CRv4_Au5_s5_g12205_t1 and CRv4_Au5_s3_g10608_t1) or (CRv4_Au5_s5_g12205_t1 and CRv4_Au5_s16_g6764_t2) or (CRv4_Au5_s5_g12205_t2 and CRv4_Au5_s8_g14815_t1) or (CRv4_Au5_s5_g12205_t2 and CRv4_Au5_s16_g6345_t1) or (CRv4_Au5_s5_g12205_t2 and CRv4_Au5_s3_g10608_t1) or (CRv4_Au5_s5_g12205_t2 and CRv4_Au5_s16_g6764_t2) or (CRv4_Au5_s14_g5492_t1 and CRv4_Au5_s8_g14815_t1) or (CRv4_Au5_s14_g5492_t1 and CRv4_Au5_s16_g6345_t1) or (CRv4_Au5_s14_g5492_t1 and CRv4_Au5_s3_g10608_t1) or (CRv4_Au5_s14_g5492_t1 and CRv4_Au5_s16_g6764_t2) or (CRv4_Au5_s10_g563_t1 and CRv4_Au5_s8_g14815_t1) or (CRv4_Au5_s10_g563_t1 and CRv4_Au5_s16_g6345_t1) or (CRv4_Au5_s10_g563_t1 and CRv4_Au5_s3_g10608_t1) or (CRv4_Au5_s10_g563_t1 and CRv4_Au5_s16_g6764_t2).
- ATP + L-Cysteine + TRNA(Cys) → AMP + L-Cysteinyl-tRNA(Cys) + Diphosphate in the cytosol. Cysteinyl-tRNA synthetase (EC 6.1.1.16, 6.1.1.15), encoded by CRv4_Au5_s3_g10547_t1 or CRv4_Au5_s23_g9855_t1.
- L-Cysteate + 2-Oxoglutarate ⇌ 3-Sulfopyruvate + L-Glutamate in the mitochondria. Aspartate aminotransferase, cysteate forming, mitochondria (EC 2.6.1.1), encoded by CRv4_Au5_s2_g8757_t1 or CRv4_Au5_s2_g9246_t1 or CRv4_Au5_s6_g12556_t1.
- L-Glutamate + Mercaptopyruvate → 2-Oxoglutarate + L-Cysteine in the mitochondria. Aspartate aminotransferase, cysteine forming (EC 2.6.1.3, 2.6.1.1), encoded by CRv4_Au5_s2_g8757_t1 or CRv4_Au5_s2_g9246_t1.
- 3-Sulfino-L-alanine + 2-Oxoglutarate → 3-Sulfinopyruvate + L-Glutamate in the mitochondria. Aspartate aminotransferase, glutamate forming, mitochondria (EC 2.6.1.1), encoded by CRv4_Au5_s2_g8757_t1 or CRv4_Au5_s2_g9246_t1 or CRv4_Au5_s6_g12556_t1.

Genes: CRv4_Au5_s2_g8757_t1, CRv4_Au5_s2_g9246_t1, CRv4_Au5_s6_g12556_t1, CRv4_Au5_s16_g6444_t1, CRv4_Au5_s3_g10432_t1, CRv4_Au5_s3_g10641_t1, CRv4_Au5_s16_g6345_t1, CRv4_Au5_s16_g6764_t2, CRv4_Au5_s3_g10608_t1, CRv4_Au5_s8_g14815_t1, CRv4_Au5_s23_g9860_t1, CRv4_Au5_s5_g12205_t1, CRv4_Au5_s5_g12205_t2, CRv4_Au5_s14_g5492_t1, CRv4_Au5_s10_g563_t1, CRv4_Au5_s3_g10547_t1, CRv4_Au5_s23_g9855_t1